HTATIP2 (HIV-1 Tat interactive protein 2, 30kDa)
Signalling relations curated in SPIKE. Organism: Homo sapiens.

Downstream: HTATIP2 activates (+) TP53 [Zhao 2008, PMID 18519672]